superpathway of L-arginine, putrescine, and 4-aminobutanoate degradation

14 reactions in ModelSEED biochemistry, ordered through shared intermediates.

1. L-arginine carboxy-lyase (agmatine-forming) (rxn00405): L-Arginine + H+ => CO2 + Agmatine. EC 4.1.1.19
2. Agmatine amidinohydrolase (rxn00858): H2O + Agmatine => Urea + Putrescine. EC 3.5.3.11
3. putrescine:2-oxoglutarate aminotransferase (rxn00856): 2-Oxoglutarate + Putrescine <=> L-Glutamate + 4-Aminobutanal. EC 2.6.1.29, 2.6.1.82; dG'0 0.7 +/- 0.5 kcal/mol (eQuilibrator)
4. 4-aminobutanal:NAD+ 1-oxidoreductase (rxn01851): H2O + NAD + 4-Aminobutanal => NADH + 2 H+ + GABA. EC 1.2.1.-, 1.2.1.19, 1.2.1.3; dG'0 -11.2 +/- 0.6 kcal/mol (eQuilibrator)
5. 4-aminobutanoate:2-oxoglutarate aminotransferase (rxn01204): 2-Oxoglutarate + GABA <=> L-Glutamate + 4-Oxobutanoate. EC 2.6.1.19; dG'0 1.6 +/- 0.6 kcal/mol (openTECR)
6. Succinate-semialdehyde:NAD+ oxidoreductase (rxn00508): H2O + NAD + 4-Oxobutanoate => NADH + Succinate + 2 H+. EC 1.2.1.16, 1.2.1.24; dG'0 -8.0 +/- 0.7 kcal/mol (eQuilibrator)
7. RXN0-3921.c (rxn08603): H2O + O2 + gamma-glutamyl-putrescine <=> NH3 + H2O2 + gamma-glutamyl-gamma-butyraldehyde
8. R07417 (rxn05126): H2O + NAD + gamma-glutamyl-gamma-butyraldehyde => NADH + 2 H+ + gamma-Glutamyl-GABA. EC 1.2.1.-; dG'0 -8.6 +/- 0.4 kcal/mol (eQuilibrator)
9. 4-(Glutamylamino)butanoate amidohydrolase (rxn05128): H2O + gamma-Glutamyl-GABA => L-Glutamate + GABA. EC 3.5.1.94
10. glutamate putrescine ligase (rxn05123): ATP + L-Glutamate + Putrescine <=> ADP + Phosphate + H+ + gamma-L-Glutamylputrescine. EC 6.3.1.11; dG'0 -2.0 +/- 0.7 kcal/mol (eQuilibrator)
11. Succinate-semialdehyde:NADP+ oxidoreductase (rxn00509): H2O + NADP + 4-Oxobutanoate => NADPH + Succinate + 2 H+. EC 1.2.1.16, 1.2.1.79; dG'0 -8.0 +/- 0.7 kcal/mol (eQuilibrator)
12. R07418 (rxn05127): H2O + NADP + gamma-glutamyl-gamma-butyraldehyde => NADPH + 2 H+ + gamma-Glutamyl-GABA. EC 1.2.1.-; dG'0 -8.6 +/- 0.4 kcal/mol (eQuilibrator)
13. RXN0-3922.c (rxn26069): H2O + gamma-glutamyl-gamma-butyraldehyde + NAD-P-OR-NOP <=> 2 H+ + gamma-Glutamyl-GABA + NADH-P-OR-NOP. EC 1.2.1.-
14. unnamed reaction (rxn41010): ATP + L-Glutamate + Putrescine => ADP + Phosphate + H+. EC 6.3.1.11

Classes: L-arginine Degradation; Proteinogenic Amino Acid Degradation; Amino Acid Degradation; Degradation/Utilization/Assimilation

Contained in: superpathway of L-arginine and L-ornithine degradation

Contains: 4-aminobutanoate degradation I; 4-aminobutanoate degradation II; arginine dependent acid resistance; L-arginine degradation III (arginine decarboxylase/agmatinase pathway); putrescine biosynthesis I; putrescine degradation I; putrescine degradation II; superpathway of 4-aminobutanoate degradation